SynGO synapse annotation of Cbln1
GO-CAM causal activity model. Organism: Mus musculus.
Rationale: Fig.6: "Direct interaction with NRX1β(S4+) and synaptogenic activities in cerebellar granule cells of Cbln family proteins" Fig.7: "Cbln1 and Cbln2 serve as a presynaptic organizer in hippocampal neurons". Experimental description: "Mixed cerebellar cultures were prepared from embryonic day 17 to day-of-birth ICR or cbln1-null mice as previously described (Matsuda et al., 2009)." p. 1448
Gene products: Cbln1

Annotated activities:
1. activity of Cbln1 [cell-based assay, confocal microscopy, over expression analysis: PMID 21410790]
   part of: regulation of presynapse assembly (occurs in glutamatergic synapse (part of cerebellum)) [PMID 21410790]

2. activity of Cbln1 [cell-based assay, confocal microscopy, over expression analysis: PMID 21410790]
   part of: regulation of presynapse assembly (occurs in glutamatergic synapse (part of hippocampal formation)) [PMID 21410790]